Long-chain fatty aldehyde production from 1-O- alkyl phospholipids by phospholipase A2 and alkylmono-oxygenase
S1P and Plasmalogen Derived Fatty Aldehydes in Cellular Signaling and Functions. David L. Ebenezer, et al. Biochim Biophys Acta Mol Cell Biol Lipids. ;1865(7):158681-158681. PMC7214093, F2

Phospholipase A2 dependent hydrolysis of 1-O-alkyl-2-acyl-sn-glycerophospholipid generates 1-O-alkyl-2-lyso-sn-glycerophospholipid (Alkyl- lysophospholipid). An alkylmono-oxygenase converts the alkyl-lysophospholipid to a long-chain fatty aldehyde, R1─CHO that gives rise to R1─COOH catalyzed by fatty aldehyde dehydrogenase. X denotes the polar head group, which could be choline, ethanolamine or serine.
